Relations of Homo sapiens HSD17B2 in HumanCyc, through Pathway Commons
Pathway Commons derived these pairs by rule from the database's reactions. Any PMIDs belong to those reactions, and may not test the pair.

HSD17B2 catalyses a step that follows the step catalysed by CYP19A1 [PMID 4370479, 9435150, 11940569, 12568797, 16024248, 16030167 and 5 more]; CYP2A6 [PMID 11940569]; HSD11B1 [PMID 23685396, 23856005]; HSD11B2 [PMID 23685396, 23856005]; HSD3B1 [PMID 11940569, 16054388]; SRD5A1 [PMID 2339109, 11940569]; SRD5A2 [PMID 11940569].
HSD17B2 catalyses a step that precedes the step catalysed by CYP17A1 [PMID 11940569, 17386955]; CYP19A1 [PMID 4370479, 9435150, 11940569, 12568797, 12628686, 16024248 and 12 more]; CYP21A2 [PMID 1864962, 11940569]; CYP2A6 [PMID 8099587, 9380738, 11940569]; HSD11B1 [PMID 23685396, 23856005]; HSD11B2 [PMID 23685396, 23856005]; SRD5A1 [PMID 2339109, 8099587, 11940569, 23685396, 23856005]; SRD5A2 [PMID 2339109, 8099587, 11940569, 23856005]; SULT1E1 [PMID 8185618, 11301044, 11940569, 16054388, 18161906, 19646966 and 1 more].
HSD17B2 controls consumption of (20S)-20-hydroxypregn-4-en-3-one [PMID 11940569]; 11-oxotestosterone [PMID 23856005]; 11beta-hydroxytestosterone [PMID 23856005]; 17beta-estradiol [PMID 8099587, 9783542, 11940569, 16054388, 17067289, 22792371 and 1 more]; 17beta-hydroxy-5alpha-androstan-3-one [PMID 11940569]; testosterone [PMID 11940569, 16054388].
HSD17B2 controls production of 11beta-hydroxyandrost-4-ene-3,17-dione [PMID 23856005]; 5alpha-androstane-3,17-dione [PMID 11940569]; adrenosterone [PMID 23856005]; androst-4-ene-3,17-dione [PMID 11940569, 16054388]; estrone [PMID 8099587, 9783542, 11940569, 16054388, 17067289, 18855374 and 2 more]; progesterone [PMID 11940569].